Rps17 (MGI:MGI:1309526)
Organism: Mus musculus
Type: Gene Ontology causal activity model

Annotated activities:
- Rps17 acts causally upstream of or within translation [PMID 7748157]
- Rps17 has structural constituent of ribosome [PMID 7748157]
Other statements:
- Rps17 (part of cytosolic small ribosomal subunit) [PMID 7748157]